2-amino-6-(2-(cyclopropylmethoxy)-6-hydroxyphenyl)-4-piperidin-4-yl nicotinonitrile
Mus musculus, Comparative Toxicogenomics Database, MeSH C501280

Interactions in context:
- 2-amino-6-(2-(cyclopropylmethoxy)-6-hydroxyphenyl)-4-piperidin-4-yl nicotinonitrile inhibits the reaction [[lipopolysaccharide, E coli O55-B5 co-treated with Nigericin] results in increased secretion of IL1B protein] (PMID 29378952)
- 2-amino-6-(2-(cyclopropylmethoxy)-6-hydroxyphenyl)-4-piperidin-4-yl nicotinonitrile promotes the reaction [dapansutrile inhibits the reaction [[lipopolysaccharide, E coli O55-B5 co-treated with Nigericin] results in increased secretion of IL1B protein]] (PMID 29378952)
